Organism: Homo sapiens

Complexes listed under this subunit:
[this subunit] x2 [PDB; PDB:5c65, PDB:7sps, PDB:4zwc]

Subunit: SLC2A3